Target: CLGN
Organism: Homo sapiens
Identifier: O14967
Protein name: Calmegin

Regulation collected from pathway and interaction resources:
1. Signalling regulators without a cited paper, each activates CLGN: ARHGEF1, NFKB1 [KEGG]
2. TCFL5 (Transcription factor-like 5 protein) induces transcription of CLGN [ExTRI, NTNU.Curated; PMID 15585666]
3. Transcription factors without a cited paper, each regulates transcription of CLGN: CEBPB [ENCODE-proximal, KEGG]; ETS1 [KEGG, PAZAR, DoRothEA confidence D]
4. Binding partners, no direction known: ADAM2 [HPRD, SPIKE; PMID 11784061, 16189514]; FOS [KEGG]; JUN [KEGG]; MYC [KEGG]; NFKB1 [KEGG]

Intercellular roles and location: intracellular, transmembrane, transmembrane predicted